Regulated entity: Succinyl-CoA ATP variant
Type: complex
Organism: Homo sapiens
Identifier: SIGNOR-C398
Members: SUCLG1, SUCLA2

Curated causal relations that act on it:
1. SUCLA2 (Succinate--CoA ligase [ADP-forming] subunit beta, mitochondrial) is a component of Succinyl-CoA ATP variant (complex).
  Evidence (PMID 32627745; Homo sapiens): Succinyl-CoA synthetase (SCS) catalyzes the only substrate-level phosphorylation in the tricarboxylic acid cycle. In mammals, SCS is a mitochondrial enzyme and is an α,β-heterodimer with different isoforms: ATP-specific SCS (ATPSCS) and GTP-specific SCS (GTPSCS).
2. SUCLG1 (Succinate--CoA ligase [ADP/GDP-forming] subunit alpha, mitochondrial) is a component of Succinyl-CoA ATP variant (complex).
  Evidence (PMID 32627745; Homo sapiens): Succinyl-CoA synthetase (SCS) catalyzes the only substrate-level phosphorylation in the tricarboxylic acid cycle. In mammals, SCS is a mitochondrial enzyme and is an α,β-heterodimer with different isoforms: ATP-specific SCS (ATPSCS) and GTP-specific SCS (GTPSCS).